# Tiragolumab (USAN/INN)
KEGG drug D11482
Also called: Tiragolumab (genetical recombination) (JAN)

## Properties
Formula: C6620H10206N1742O2074S40
Exact mass: 148571.5530
Mol weight: 148662.96
Type: Peptide Monoclonal antibody
Sequence: (Heavy chain) EVQLQQSGPG LVKPSQTLSL TCAISGDSVS SNSAAWNWIR QSPSRGLEWL GKTYYRFKWY SDYAVSVKGR ITINPDTSKN QFSLQLNSVT PEDTAVFYCT RESTTYDLLA GPFDYWGQGT LVTVSSASTK GPSVFPLAPS SKSTSGGTAA LGCLVKDYFP EPVTVSWNSG ALTSGVHTFP AVLQSSGLYS LSSVVTVPSS SLGTQTYICN VNHKPSNTKV DKKVEPKSCD KTHTCPPCPA PELLGGPSVF LFPPKPKDTL MISRTPEVTC VVVDVSHEDP EVKFNWYVDG VEVHNAKTKP REEQYNSTYR VVSVLTVLHQ DWLNGKEYKC KVSNKALPAP IEKTISKAKG QPREPQVYTL PPSREEMTKN QVSLTCLVKG FYPSDIAVEW ESNGQPENNY KTTPPVLDSD GSFFLYSKLT VDKSRWQQGN VFSCSVMHEA LHNHYTQKSL SLSPGK (Light chain) DIVMTQSPDS LAVSLGERAT INCKSSQTVL YSSNNKKYLA WYQQKPGQPP NLLIYWASTR ESGVPDRFSG SGSGTDFTLT ISSLQAEDVA VYYCQQYYST PFTFGPGTKV EIKRTVAAPS VFIFPPSDEQ LKSGTASVVC LLNNFYPREA KVQWKVDNAL QSGNSQESVT EQDSKDSTYS LSSTLTLSKA DYEKHKVYAC EVTHQGLSSP VTKSFNRGEC (Disulfide bridge: H22-H99, H153-H209, H229-L220, H235-H'235, H238-H'238, H270-H330, H376-H434, H'22-H'99, H'153-H'209, H'229-L'220, H'270-H'330, H'376-H'434, L23-L94, L140-L200, L'23-L'94, L'140-L'200)

## Efficacy
Antineoplastic, Immune checkpoint inhibitor, Anti-TIGIT receptor antibody

## Targets
TIGIT

## Pathways of the targets
Cell adhesion molecule (CAM) interaction (hsa04514)

## Class
Antineoplastic
DG02938  Immune checkpoint inhibitor

## Classification
Drug groups > Antineoplastic > DG02938  Immune checkpoint inhibitor
Target-based classification of drugs > Cell surface molecules and ligands > Other cell surface molecules > Immune checkpoints > TIGIT

## Cross-references
CAS: 1918185-84-8
PubChem: 384585458
